MNXR189702: S-Adenosyl-L-Methionine:Cytochrome-C-L-Lysine N6-Methyltransferase

Reaction: S-adenosyl-L-homocysteine + Protein N6,N6,N6-trimethyl-L-lysine = S-adenosyl-L-methionine + Protein N6,N6-dimethyl-L-lysine
Mass and charge balanced.
Compounds:
- S-adenosyl-L-homocysteine (MNXM1102167; chebi:57856), C14H20N6O5S, charge 0, SMILES NC1=NC=NC2=C1N=CN2[C@@H]1O[C@H](CSCC[C@H]([NH3+])C(=O)[O-])[C@@H](O)[C@H]1O
- Protein N6,N6,N6-trimethyl-L-lysine (MNXM736897; chebi:8551), C10H20N3O2*2, charge 1, SMILES [*]NC(=O)[C@H](CCCC[N+](C)(C)C)NC([*])=O
- S-adenosyl-L-methionine (MNXM1363767; chebi:59789), C15H23N6O5S, charge 1, SMILES C[S+](CC[C@H]([NH3+])C(=O)[O-])C[C@H]1O[C@@H](N2C=NC3=C2N=CN=C3N)[C@H](O)[C@@H]1O
- Protein N6,N6-dimethyl-L-lysine (MNXM4089; chebi:8552), C9H17N3O2*2, charge 0, SMILES [*]NC(=O)[C@H](CCCCN(C)C)NC([*])=O
EC numbers: 2.1.1.43 (Transferred entry: 2.1.1.354); 2.1.1.59 ([cytochrome c]-lysine N-methyltransferase); 2.1.1.60 (calmodulin-lysine N-methyltransferase)

The same reaction in each source database:
- BiGG HMR_6977 (S-Adenosyl-L-Methionine:Cytochrome-C-L-Lysine N6-Methyltransferase): S-Adenosyl-L-homocysteine + Protein N6,N6,N6-trimethyl-L-lysine = S-Adenosyl-L-methionine + Protein N6,N6-dimethyl-L-lysine
- BiGG LYSMTF3n (Histone-lysine N-methyltransferase, nuclear): S-Adenosyl-L-homocysteine + Protein N6,N6,N6-trimethyl-L-lysine = S-Adenosyl-L-methionine + Protein N6,N6-dimethyl-L-lysine
- ModelSEED rxn06805 (S-adenosyl-L-methionine:cytochrome-c-L-lysine N6-methyltransferase; R04867; R_S_Adenosyl_L_methionine_cytochrome_c_L_lysine_N6_methyltransferase): S-Adenosyl-L-methionine + Protein N6,N6-dimethyl-L-lysine = S-Adenosyl-homocysteine + H+ + Protein N6,N6,N6-trimethyl-L-lysine
- ModelSEED rxn31454 (R_S_Adenosyl_L_methionine_cytochrome_c_L_lysine_N6_methyltransferase; R_R04867_m; S-adenosyl-L-methionine:cytochrome-c-L-lysine N6-methyltransferase): S-Adenosyl-L-methionine + Protein N6,N6-dimethyl-L-lysine = S-Adenosyl-homocysteine + H+ + Protein N6,N6,N6-trimethyl-L-lysine
